GSTA1: pathway-derived functional interactions
Reactome functional interaction network. Organism: Homo sapiens.

- GSTA1 is functionally linked, without direction, to [same complex] GSTA2.